ROPGAP3
Organism: Arabidopsis thaliana
Protein name: Rho GTPase-activating protein 3

Ligands in cell-cell communication lists:
LIP1 (Triacylglycerol lipase 1): listed by PlantPhoneDB; from interactome2.0
XTH4 (Xyloglucan endotransglucosylase/hydrolase protein 4): listed by PlantPhoneDB; from interactome2.0